MNXR181116: alcohol dehydrogenase [NAD(P)+]

Reaction: (2E)-geranial (MNXM1368412) + H(+) (MNXM1) + NADPH (MNXM738702) = (1S,2S,4R)-isodihydrocarveol (MNXM4907) + NADP(+) (MNXM5)
Mass and charge balanced.
Compounds:
- (2E)-geranial (MNXM1368412; chebi:16980), C10H16O, charge 0, SMILES CC(C)=CCC/C(C)=C/C=O
- H(+) (MNXM1; mnx:PROTON), H, charge 1, SMILES [H+]
- NADPH (MNXM738702; chebi:57783), C21H26N7O17P3, charge -4, SMILES NC(=O)C1=CN([C@@H]2O[C@H](COP(=O)([O-])OP(=O)([O-])OC[C@H]3O[C@@H](N4C=NC5=C4N=CN=C5N)[C@H](OP(=O)([O-])[O-])[C@@H]3O)[C@@H](O)[C@H]2O)C=CC1
- (1S,2S,4R)-isodihydrocarveol (MNXM4907; chebi:50233), C10H18O, charge 0, SMILES C=C(C)[C@@H]1CC[C@H](C)[C@@H](O)C1
- NADP(+) (MNXM5; chebi:58349), C21H25N7O17P3, charge -3, SMILES NC(=O)C1=CC=C[N+]([C@@H]2O[C@H](COP(=O)([O-])OP(=O)([O-])OC[C@H]3O[C@@H](N4C=NC5=C4N=CN=C5N)[C@H](OP(=O)([O-])[O-])[C@@H]3O)[C@@H](O)[C@H]2O)=C1
EC numbers: 1.1.1.71 (alcohol dehydrogenase [NAD(P)(+)])

The same reaction in each source database:
- ModelSEED rxn35780 (alcohol dehydrogenase [NAD(P)+]; ALCOHOL-DEHYDROGENASE-NADP+-RXN.c.metaexp.CPD-10029_GERANIAL_NADP_NADPH; alcohol dehydrogenase [NAD(P)]; alcohol:NAD(P)+ oxidoreductase; aldehyde reductase (NADPH/NADH); retinal reductase): NADP + (1S,2S,4R)-Iso-dihydrocarveol = NADPH + H+ + Geranial
